MNXR167607: reaction in the MetaNetX namespace

Reaction: (11Z,14Z,17Z,20Z)-hexacosatetraenoyl-CoA (MNXM145935) + NADP(+) (MNXM5) = (2E,11Z,14Z,17Z,20Z)-hexacosapentaenoyl-CoA (MNXM145965) + H(+) (MNXM1) + NADPH (MNXM738702)
Mass and charge balanced.
Compounds:
- (11Z,14Z,17Z,20Z)-hexacosatetraenoyl-CoA (MNXM145935; chebi:74282), C47H74N7O17P3S, charge -4, SMILES CCCCC/C=C\C/C=C\C/C=C\C/C=C\CCCCCCCCCC(=O)SCCNC(=O)CCNC(=O)[C@H](O)C(C)(C)COP(=O)([O-])OP(=O)([O-])OC[C@H]1O[C@@H](N2C=NC3=C2N=CN=C3N)[C@H](O)[C@@H]1OP(=O)([O-])[O-]
- NADP(+) (MNXM5; chebi:58349), C21H25N7O17P3, charge -3, SMILES NC(=O)C1=CC=C[N+]([C@@H]2O[C@H](COP(=O)([O-])OP(=O)([O-])OC[C@H]3O[C@@H](N4C=NC5=C4N=CN=C5N)[C@H](OP(=O)([O-])[O-])[C@@H]3O)[C@@H](O)[C@H]2O)=C1
- (2E,11Z,14Z,17Z,20Z)-hexacosapentaenoyl-CoA (MNXM145965; chebi:76421), C47H72N7O17P3S, charge -4, SMILES CCCCC/C=C\C/C=C\C/C=C\C/C=C\CCCCCCC/C=C/C(=O)SCCNC(=O)CCNC(=O)[C@H](O)C(C)(C)COP(=O)([O-])OP(=O)([O-])OC[C@H]1O[C@@H](N2C=NC3=C2N=CN=C3N)[C@H](O)[C@@H]1OP(=O)([O-])[O-]
- H(+) (MNXM1; mnx:PROTON), H, charge 1, SMILES [H+]
- NADPH (MNXM738702; chebi:57783), C21H26N7O17P3, charge -4, SMILES NC(=O)C1=CN([C@@H]2O[C@H](COP(=O)([O-])OP(=O)([O-])OC[C@H]3O[C@@H](N4C=NC5=C4N=CN=C5N)[C@H](OP(=O)([O-])[O-])[C@@H]3O)[C@@H](O)[C@H]2O)C=CC1

The same reaction in each source database:
- Rhea 39355: (2E,11Z,14Z,17Z,20Z)-hexacosapentaenoyl-CoA + NADPH + H(+) = (11Z,14Z,17Z,20Z)-hexacosatetraenoyl-CoA + NADP(+)
